Curated chemical-gene interactions, Comparative Toxicogenomics Database
Organism: organism not stated

Interactions in context:
- the compound binds to and results in increased activity of OPRK1 protein (PMID 17702903, 19747933, 19859697)

Compound: spiradoline (MeSH C051272)
